Pathway figure: The roles of IPMK and IP6K in the mammalian InsP metabolic pathway
Paper: Inhibition of Inositol Polyphosphate Kinases by Quercetin and Related Flavonoids: A Structure/Activity Analysis. Chunfang Gu, et al. J Med Chem. 2019 Feb 14;62(3):1443-1454. PMC6467728, F1
Automatic matches of the figure's words to Homo sapiens gene names (unchecked): ITPK1, FOXM1, IPPK, INPP5J, IPMK

Caption: ‘Ins’ refers to inositol; the subscripts denote the total number of phosphates (‘P’), and the numbers in parentheses describe the positions of the phosphate groups around the inositol ring. Arrows depict metabolic steps, catalyzed by the following enzymes: IP3K, inositol trisphosphate 3-kinase; IPMK, inositol polyphosphate multikinase; INPP5, inositol polyphosphate 5-phosphatase; ITPK1, inositol trisphosphate 6-kinase/ inositol tetrakisphosphate 1-kinase; IP5K, inositol pentakisphosphate 2-kinase; IP6K, inositol hexakisphosphate kinase. The enzymes that are the focus of this study – IPMK and IP6K - are highlighted in red font.
